Atp1b1 (ATPase Na+/K+ transporting subunit beta 1)
Rattus norvegicus, PhosphoSitePlus regulatory sites

Protein type: Membrane protein, integral; Transporter
UniProt: P07340

Modified sites with a known effect (1):
- S11 phosphorylation: GKAKEEGsWKKFIWN | domain Na_K-ATPase | function: protein degradation; molecular association, regulation; ubiquitination | process: endocytosis, induced | protein binding: TRAF2 (induced) | PMID 34277634
